A KEGG ortholog group

Functional classification:
* KEGG Orthology (KO) > Brite Hierarchies > Protein families: genetic information processing > Chromosome and associated proteins
* Chromosome and associated proteins > Eukaryotic type > Centromeric chromatin formation proteins > Kinetochore proteins > NMS complex > MIND kinetochore complex

Name of this ortholog: kinetochore protein Mis13/DSN1
KEGG ortholog K11560
Symbol: mis13, DSN1

Genes in model organisms:
* Saccharomyces cerevisiae (budding yeast): DSN1
* Schizosaccharomyces pombe (fission yeast): mis13

References:
* Euskirchen GM. Nnf1p, Dsn1p, Mtw1p, and Nsl1p: a new group of proteins important for chromosome segregation in Saccharomyces cerevisiae. Eukaryot Cell 1:229-40 (2002) PMID:12455957
* De Wulf P et al. Hierarchical assembly of the budding yeast kinetochore from multiple subcomplexes. Genes Dev 17:2902-21 (2003) PMID:14633972
